Transcription factor: NR5A1 (nuclear receptor subfamily 5 group A member 1)
Species: Homo sapiens
Database: OmniPath curated transcription factor targets

Targets, with the resources that list them (24):
- STARD7 (StAR related lipid transfer domain containing 7): CollecTRI, DoRothEA, ExTRI, TRRUST; PMID 21622533
- NCEH1 (neutral cholesterol ester hydrolase 1): KEGG
- LHB (luteinizing hormone subunit beta): CollecTRI, DoRothEA, ExTRI, NTNU.Curated, TFactS, TRRUST; PMID 10318795, 10319325, 10478841, 10935547, 11328853, 11328855, 11518799, 11682622 and 25 more
- MC2R (melanocortin 2 receptor): CollecTRI, DoRothEA, DoRothEA-A, ExTRI, GEREDB, HTRI, HTRIdb, NTNU.Curated, Pavlidis2021, TFactS, TRRD, TRRUST; PMID 10770490, 10811295, 12851310, 15028712, 15171714, 15879363, 16857744, 17082260 and 5 more
- PNRC1 (proline rich nuclear receptor coactivator 1): CollecTRI, DoRothEA, TRRUST; PMID 10894149
- HSD3B2 (hydroxy-delta-5-steroid dehydrogenase, 3 beta- and steroid delta-isomerase 2): ARACNe-GTEx, CollecTRI, DoRothEA, ExTRI, IntAct, SIGNOR, TFactS, TRRD, TRRUST; PMID 15615861, 15928316, 19022561, 22615892, 23874725
- CCN3 (cellular communication network factor 3): CollecTRI, DoRothEA, TRRUST; PMID 17566092
- CITED2 (Cbp/p300 interacting transactivator with ED-rich tail 2): CollecTRI, DoRothEA, ExTRI, TRRUST; PMID 18984668, 19457926
- SRY (sex determining region Y): CollecTRI, DoRothEA, ExTRI, TFactS, TRRD, TRRUST; PMID 11207191, 12606467, 19457926
- STAR (steroidogenic acute regulatory protein): ARACNe-GTEx, CollecTRI, DoRothEA, ExTRI, IntAct, KEGG, Pavlidis2021, SIGNOR, TFactS, TRRUST; PMID 10319323, 10403575, 10499490, 10852468, 10919277, 10960482, 11111087, 11250933 and 24 more
- FSHR (follicle stimulating hormone receptor): CollecTRI, DoRothEA, ExTRI, NTNU.Curated, TFactS, TRRUST; PMID 11328853, 12021044, 21734262
- CYP11B2 (cytochrome P450 family 11 subfamily B member 2): ARACNe-GTEx, CollecTRI, DoRothEA, ExTRI, SIGNOR, TRRUST; PMID 14645496, 15666827, 21169726, 21467194, 8247022
- NR0B1 (nuclear receptor subfamily 0 group B member 1): ARACNe-GTEx, CollecTRI, DoRothEA, ExTRI, TFactS, TRRD, TRRUST; PMID 10446902, 11990799, 16439455, 16857744, 19188450, 7677767, 9121493, 9232190 and 1 more
- PBX1 (PBX homeobox 1): CollecTRI, DoRothEA, ExTRI, Pavlidis2021, TRRUST; PMID 17082260, 18984668
- CYP17A1 (cytochrome P450 family 17 subfamily A member 1): ARACNe-GTEx, CollecTRI, DoRothEA, ExTRI, KEGG, KEGG-MEDICUS, NTNU.Curated, TRRUST; PMID 10098601, 10847589, 11145739, 11749720, 11932209, 12530662, 12765518, 12943735 and 18 more
- CYP2B6 (cytochrome P450 family 2 subfamily B member 6): CollecTRI, DoRothEA, ExTRI, NTNU.Curated, TRRUST; PMID 10731122, 12943735, 15666827, 7789992, 8395654, 9099900, 9973254
- INSL3 (insulin like 3): CollecTRI, DoRothEA, ExTRI, TRRUST; PMID 16006031, 16237153, 16467267, 23530236, 9605933
- PLXNA1 (plexin A1): TRRUST; PMID 17566092
- AMH (anti-Mullerian hormone): CollecTRI, DoRothEA, ExTRI, NTNU.Curated, TFactS, TRRUST; PMID 10446911, 10677509, 10741423, 11259267, 11518812, 12151099, 12732652, 12907682 and 8 more
- POU5F1 (POU class 5 homeobox 1): CollecTRI, DoRothEA, ExTRI, GEREDB, NTNU.Curated, TFactS, TRRUST; PMID 10692469, 15831456, 17226773
- CYP19A1 (cytochrome P450 family 19 subfamily A member 1): CollecTRI, DoRothEA, DoRothEA-A, ExTRI, HTRI, HTRIdb, NTNU.Curated, SIGNOR, TFactS, TRRD, TRRUST; PMID 10375033, 10593363, 10731122, 11427738, 12213901, 12865342, 14736734, 16547409 and 24 more
- CYP11B1 (cytochrome P450 family 11 subfamily B member 1): ARACNe-GTEx, CollecTRI, DoRothEA, ExTRI, KEGG, KEGG-MEDICUS, TFactS, TRRUST; PMID 11014212, 11932209, 12915995, 14645496, 22079243
- HSD3B1 (hydroxy-delta-5-steroid dehydrogenase, 3 beta- and steroid delta-isomerase 1): CollecTRI, DoRothEA, TRRUST; PMID 23530236
- CYP11A1 (cytochrome P450 family 11 subfamily A member 1): ARACNe-GTEx, CollecTRI, DoRothEA, ExTRI, HOCOMOCO, IntAct, NTNU.Curated, TFactS, TRRUST; PMID 10459866, 11057754, 11325530, 11328860, 11427738, 11463852, 11932209, 12101186 and 14 more
